Enzyme: aldose-1-phosphate nucleotidyltransferase
EC 2.7.7.37
Class: Transferases > Transferring phosphorus-containing groups > Nucleotidyltransferases
Systematic name: NDP:alpha-D-aldose-1-phosphate nucleotidyltransferase
Also called: sugar-1-phosphate nucleotidyltransferase; NDPaldose phosphorylase; glucose 1-phosphate inosityltransferase; NDP sugar phosphorylase; nucleoside diphosphosugar phosphorylase; sugar phosphate nucleotidyltransferase; nucleoside diphosphate sugar:orthophosphate nucleotidyltransferase; sugar nucleotide phosphorylase; NDP:aldose-1-phosphate nucleotidyltransferase

## Reaction
NDP + alpha-D-aldose 1-phosphate = phosphate + NDP-aldose

## Reactions in KEGG
NDP + alpha-D-Aldose 1-phosphate <=> Orthophosphate + NDP-aldose (R03143)

## Substrates
NDP; alpha-D-aldose 1-phosphate

## Products
phosphate; NDP-aldose

## Comment
The enzyme works on a variety of alpha-D-aldose 1-phosphates and beta-L-aldose 1-phosphates (which have the same anomeric configuration as the former; see 2-Carb-6.2).

## History
EC 2.7.7.37 created 1972, modified 1986

## References
CABIB E et al. PHOSPHOROLYSIS OF THE PYROPHOSPHATE BOND OF SUGAR NUCLEOTIDES. II. PURIFICATION AND PROPERTIES OF THE ENZYME. J Biol Chem 240:2114-21 (1965) PMID:14299635
